A compound

Properties
  Formula: C24H40O6
  Exact mass: 424.2825
  Mol weight: 424.5708

Pathways
  Secondary bile acid biosynthesis (map00121)

Classification
  Lipids > ST  Sterol lipids > ST04 Bile acids and derivatives > ST0401 C24 bile acids, alcohols, and derivatives

This compound is alpha-Phocaecholic acid.
KEGG compound C17651
Also called: 3alpha,7alpha,12alpha,23R-Tetrahydroxycholanic acid

Cross-references
  CAS: 6879-45-4
  PubChem: 96023994
  ChEBI: 81246
  LIPIDMAPS: LMST04010254
